Caption: Proposed signaling pathway for histamine-induced resetting of the circadian pacemaker in the SCN. ① A subset of SCN neurons are loaded with Cl− by the action of the Cl− importer NKCC1. ② H1R stimulation by histamine at early night results in the production of activated Gβγ protein in these cells. ③ The activated Gβγ protein stimulates adenylate cyclase (AC) to produce cAMP from ATP. ④ PKA activated by cAMP opens the Cl− channel CFTR. ⑤ The efflux of Cl− through CFTR down the electrochemical gradient results in membrane depolarization. ⑥ In response to this membrane depolarization, the CaV1.3 L-type voltage-gated Ca2+ channel (VGCC) is activated. ⑦ The resulting Ca2+ influx through CaV1.3 VGCC induces Ca2+ release from the endoplasmic reticulum (ER) through RyR. ⑧ The consequent increase in [Ca2+]i leads to phase delay of the circadian clock
Paper: Histamine 1 receptor-Gβγ-cAMP/PKA-CFTR pathway mediates the histamine-induced resetting of the suprachiasmatic circadian clock. Yoon Sik Kim, et al. Mol Brain. 2016;9:49. PMC4858891, F6
Pathway figure: Proposed signaling pathway for histamine-induced resetting of the circadian pacemaker in the SCN
